Organism: Homo sapiens

Regulation collected from pathway and interaction resources:
- EGR1 (Early growth response protein 1) induces transcription of [this gene product] [TransmiR; PMID 26376677]
- SNAI2 (Zinc finger protein SNAI2) induces transcription of [this gene product] [TransmiR; PMID 24703882]
- SOX9 (Transcription factor SOX-9) induces transcription of [this gene product] [TransmiR; PMID 23727861]
- ZBTB7A (Zinc finger and BTB domain-containing protein 7A) represses transcription of [this gene product] [TransmiR; PMID 23727861]

Target: hsa-miR-675b;hsa-miR-675*
Identifier: MIMAT0006790